# taurine dioxygenase (Alpha-ketoglutarate-dependent sulfonate dioxygenase, JLP1, UniProt Q12358)

Organism: Saccharomyces cerevisiae S288C
EC: 1.14.11.-

## Function
Acts as a alpha-ketoglutarate-dependent dioxygenase active on sulfonates. Although taurine is a poor substrate, a variety of other sulfonates are utilized, with the best natural substrates being isethionate and taurocholate.

## Reactions catalysed
Taurine + Oxoglutaric acid + Oxygen => Sulfite + Succinic acid + Carbon dioxide + Hydrogen Ion + Aminoacetaldehyde